Reaction: cis-aconitate + H2O = D-threo-isocitrate
Mass and charge balanced.
Compounds:
- cis-aconitate (MNXM1092518; chebi:16383), C6H3O6, charge -3, SMILES O=C([O-])/C=C(/CC(=O)[O-])C(=O)[O-]
- H2O (WATER; mnx:WATER), H2O, charge 0, SMILES [H]O[H]
- D-threo-isocitrate (MNXM162; chebi:15562), C6H5O7, charge -3, SMILES O=C([O-])C[C@H](C(=O)[O-])[C@@H](O)C(=O)[O-]

The same reaction in each source database:
- MetaCyc: cis-aconitate + H2O <=> D-threo-isocitrate
- Rhea: cis-aconitate + H2O = D-threo-isocitrate
- ModelSEED: D-threo-Isocitric acid = H2O + cis-Aconitate
- ModelSEED: H2O + cis-Aconitate = D-threo-Isocitric acid

Names: cis-aconitate hydratase; isocitrate hydro-lyase (cis-aconitate-forming); 2-methylaconitate hydratase; AcnB; AconHydr; R01900; aconitase; aconitate hydratase; aconitate hydratase, putative / citrate hydro-lyase/aconitase, putative; cis-aconitase; citrate(isocitrate) hydro-lyase; citrate(isocitrate) hydro-lyase (cis-aconitate-forming); ACONITATEHYDR-RXN.m; aconitate hydratase, cytoplasmic, putative / citrate hydro-lyase/aconitase, putative; R_R01900_x
EC numbers: 4.2.1.3 (aconitate hydratase)
Source identifiers: MetaCyc ACONITATEHYDR-RXN, Rhea 22144, ModelSEED rxn15280, ModelSEED rxn19040, ModelSEED rxn30620, ModelSEED rxn31226
MetaNetX MNXR191428
